Organism: Homo sapiens

Regulation collected from pathway and interaction resources:
PRKCA (Protein kinase C alpha type) inhibits [this gene product] [BEL-Large-Corpus, HPRD, NetworKIN, PhosphoNetworks, PhosphoSite, SIGNOR, iPTMnet, phosphoELM; PMID 15263083, 16424901, 17570479, 8262977, 15212693, 15636585]
Signalling regulators without a cited paper, each activates [this gene product]: NPR2 [Wang]
STAT5A (Signal transducer and activator of transcription 5A) induces transcription of [this gene product] [ExTRI, NTNU.Curated; PMID 16886906, 21359952]
AR (Androgen receptor) regulates transcription of [this gene product] [HTRIdb; PMID 20610535]
MTF1 (Metal regulatory transcription factor 1) induces transcription of [this gene product] [TRRUST, DoRothEA confidence D; PMID 16886906]
NR3C1 (Glucocorticoid receptor) induces transcription of [this gene product] [ExTRI, NTNU.Curated; PMID 21359952]
SP1 (Transcription factor Sp1) induces transcription of [this gene product] [ExTRI, NTNU.Curated, TRRUST, DoRothEA confidence D; PMID 16886906]
Phosphorylation at Ser138 by PRKCA [BEL-Large-Corpus, HPRD, KEA, PhosphoSite, phosphoELM; PMID 16424901, 17570479, 8262977, 15212693]
Phosphorylation at Ser711 by PRKCA [BEL-Large-Corpus, HPRD, KEA, PhosphoNetworks, PhosphoSite, SIGNOR, phosphoELM; PMID 15263083, 17570479, 8262977, 15212693, 15636585]

Intercellular roles and location: intracellular

Target: ACO1
Identifier: P21399
Protein name: Cytoplasmic aconitate hydratase